KRT2: innate immunity interactions
Curated in InnateDB. Organism: Homo sapiens.

ADRB2 physically associates with KRT2 (physical association). coimmunoprecipitation, epithelial cell, embryonic kidney cell line, PMID 23798571
EEB physically associates with KRT2 (physical association). anti bait coimmunoprecipitation, epithelial cell, prostate gland, PMID 24457600
KIR2DL4 forms a complex with PRKDC, KRT2, HNRNPA2B1, and KRT1 (complex assembly; KIR2DL4 DNA). tandem affinity purification, epithelial cell, embryonic kidney cell line, PMID 20179272